Pathway figure: Schematic representation of the biosynthetic pathways for p-hydroxybenzoate production from glycerol, glucose, and xylose
Paper: Improved p-hydroxybenzoate production by engineered Pseudomonas putida S12 by using a mixed-substrate feeding strategy. Jean-Paul Meijnen, et al. Appl Microbiol Biotechnol. 2011 May;90(3):885-893. PMC3076579, F1

Caption: Schematic representation of the biosynthetic pathways for p-hydroxybenzoate production from glycerol, glucose, and xylose. The scheme shows only the relevant routes. Heterologous genes are indicated in italics and underlined. Xylose isomerase (xylA); xylulokinase (xylB); phenylalanine/tyrosine ammonia lyase (pal/tal). Glucose-6-phosphate (G6P); fructose-6-phosphate (F6P); fructose-1,6-bisphosphate (F1,6BP); triose-3-phosphate (T3P); phosphoenolpyruvate (PEP); pyruvate (PYR); glycerol-3-phosphate (Gly3P); ribulose-5-phosphate (RU5P); xylulose-5-phosphate (Xu5P); ribose-5-phosphate (R5P); glyceraldehyde-3-phosphate (GAP); sedoheptulose-7-phosphate (S7P); erythrose-4-phosphate (E4P); 3-deoxy-d-arabino-heptulosonate-7-phosphate (DAHP); chorismate (CHO); phenylalanine (PHE); cinnamate (CIN); tyrosine (TYR); p-coumarate (COUM); 4-hydroxyphenylpyruvate degradation pathway (HD pathway); protocatechuate degradation pathway (PD Pathway)
